# FABP5 (Fatty acid-binding protein 5, Q01469), Homo sapiens

Lipid metabolism enzyme curated in SwissLipids (SLP:000001104). Curated reactions: 3.

- (9Z)-octadecenoate => (9Z)-octadecenoate [RHEA:33656]
- (9Z,12Z)-octadecadienoate => (9Z,12Z)-octadecadienoate [RHEA:45265]
- hexadecanoate => hexadecanoate [RHEA:45257]